Target: ZNF839
Organism: Homo sapiens
Identifier: A8K0R7
Protein name: Zinc finger protein 839

Regulation collected from pathway and interaction resources:
1. Binding partners, no direction known: YWHAE [SPIKE; PMID 20936779]; YWHAZ [SPIKE; PMID 20936779]

Intercellular roles and location: intracellular